Relations of Homo sapiens PRDM10 in Comparative Toxicogenomics Database, through Pathway Commons
Pathway Commons computed the links between genes from records about chemicals. Many just mean that two genes share a chemical or a treatment in the cited papers.

PRDM10 is affected by 17beta-estradiol [PMID 31614463]; 4,4'-sulfonyldiphenol [PMID 31601247]; CGP 52608 [PMID 28238834]; FR900359 [PMID 37730182]; N(alpha)-methyl-L-tryptophan [PMID 31054353]; Zinc deficiency [PMID 18593933]; acrolein [PMID 32845096]; aflatoxin B1 [PMID 27153756, 30157460]; benzo[a]pyrene [PMID 30157460]; bisphenol A [PMID 31601247]; butanal [PMID 26079696]; cadmium atom [PMID 35301059]; diazinon [PMID 22964155]; dicrotophos [PMID 28302478]; gallic acid [PMID 34408198]; ozone [PMID 32845096]; paracetamol [PMID 21420995, 29067470, 33387578]; quercetin [PMID 21632981]; sunitinib [PMID 31533062]; trichostatin A [PMID 24935251]; valproic acid [PMID 25979313, 28001369, 29154799].
PRDM10 is in a complex with RORA.